Automatic matches of the figure's words to Homo sapiens gene names (unchecked): CD6, ALCAM, SRC, MMP2, RHOA, CDC42, CD63

Caption: Syntenin-mediated signaling in the regulation of membrane structure and cell motility. (A) Syntenin facilitates the motility and metastasis of tumor cells. Syntenin activates the focal adhesion kinase (FAK)-c-Src kinase complex and induces the degradation of Inhibitor kappa B Iκ-B, resulting in the translocation of nuclear factor-kappa B (NF-κB) into the nucleus. Consequently, NF-κB induces the gene expression of matrix-metalloprotease (MMP)-2, ras homolog gene family, member A (RhoA), and cell division control protein (Cdc)42, inducing the degradation of the extracellular matrix and increasing cell motility by F-actin regulation. (B) Schematic illustration of representative cell shapes and F-actin rearrangement in breast cancer cells upon syntenin RNA interference (RNAi) treatment. The images refer to Menezes et al. []. (C) Syntenin binds to the cytoplasmic tail of activated leukocyte cell adhesion molecule (ALCAM) and strengthens the binding by coupling ALCAM to the actin cortex. Ezrin also connects some of the ALCAM molecules to actin at juxtamembrane sites. Upon binding of ALCAM to its ligand cluster of differentiation (CD)6, the complex is strengthened, and syntenin as well as ezrin can be phosphorylated, leading to outside-in signaling and ultimately to cellular responses, most likely adhesion strengthening. (D) Model of the CD63-syntenin-ALIX-dependent trafficking of human papillomaviruses (HPV). Its endocytosis occurs at the CD63-enriched microdomains of plasma membrane. Virus uptake starts with recruitment of syntenin and ALG-2 interacting protein X (ALIX) at early endosomes. The CD63-syntenin-ALIX complex promotes post-endocytic trafficking of HPV to multivesicular bodies. (E) Syntenin-ALIX complex is involved in exosome biogenesis and release. Syntenin associates with syndecan and CD63 in exosomes, and promotes their releases. Biogenesis is enhanced by interaction between ALIX and Src, which phosphorylates syndecan and syntenin. (F) Syntenin works as an adaptor protein for Unc51.1, SynGAP, and Rab5. Unc51.1 activates SynGAP and downregulates Rab5 activity, resulting in inhibition of the early endosome pathway and the promotion of neurite extension. (G) Syntenin-mediates anoikis-resistance. Syntenin can activate PKCα in an FAK-dependent manner, and induce Bcl-2 phosphorylation. This signaling promotes anti-apoptotic protective autophagy instead of toxic autophagy.
Paper: Syntenin: PDZ Protein Regulating Signaling Pathways and Cellular Functions. Tadayuki Shimada, et al. Int J Mol Sci. 2019 Sep;20(17):4171. PMC6747541, Figure 3
Pathway figure: Syntenin-mediated signaling in the regulation of membrane structure and cell motility
